OptFlux repository model iMA871: Embden-Meyerhoff-Parnas Pathway
Organism: an organism that the file does not name
17 reactions and 21 genes.

1. Pyruvate carboxylase, EC 6.4.1.1
   ATP_C10H16N5O13P3 + H2O_H2O + Pyruvate_C3H4O3 + CO2_CO2 => ADP_C10H15N5O10P2 + Orthophosphate_H3O4P + Oxaloacetate_C4H4O5  (mitochondria)
   Genes: g129399

2. Glyceraldehyde 3-phosphate dehydrogenase (gpdA), EC 1.2.1.12
   Orthophosphate_H3O4P + D-Glyceraldehyde 3-phosphate_C3H7O6P + NAD(+)_C21H27N7O14P2 <=> NADH_C21H29N7O14P2 + 1,3-Bisphospho-D-glycerate  (cytoplasm)
   Genes: g56485

3. Phosphoglycerate kinase, EC 2.7.2.3
   ADP_C10H15N5O10P2 + 1,3-Bisphospho-D-glycerate <=> ATP_C10H16N5O13P3 + 3-Phospho-D-glycerate_C3H7O7P  (cytoplasm)
   Genes: g208318

4. Phosphoglycerate mutase, EC 5.4.2.1
   3-Phospho-D-glycerate_C3H7O7P <=> 2-Phospho-D-glycerate_C3H7O7P  (cytoplasm)
   Genes: g210655 or g40937

5. Phosphopyruvate hydratase (enolase), EC 4.2.1.11
   2-Phospho-D-glycerate_C3H7O7P <=> H2O_H2O + Phosphoenolpyruvate_C3H5O6P  (cytoplasm)
   Genes: g202692

6. Fructose-2,6-bisphosphatase, EC 3.1.3.11
   H2O_H2O + beta-D-Fructose 1,6-bisphosphate => Orthophosphate_H3O4P + beta-D-Fructose 6-phosphate  (cytoplasm)
   Genes: g214375

7. 6-phosphofructokinase (Phosphofructokinase I, pfkA), EC 2.7.1.11
   ATP_C10H16N5O13P3 + beta-D-Fructose 6-phosphate => beta-D-Fructose 1,6-bisphosphate + ADP_C10H15N5O10P2  (cytoplasm)
   Genes: g54093

8. Pyruvate kinase (pkiA), EC 2.7.1.40
   Phosphoenolpyruvate_C3H5O6P + ADP_C10H15N5O10P2 => Pyruvate_C3H4O3 + ATP_C10H16N5O13P3  (cytoplasm)
   Genes: g56137

9. Pyruvate carboxylase (pyc), EC 6.4.1.1
   H2O_H2O + Pyruvate_C3H4O3 + ATP_C10H16N5O13P3 + CO2_CO2 => Orthophosphate_H3O4P + ADP_C10H15N5O10P2 + Oxaloacetate_C4H4O5  (cytoplasm)
   Genes: g213185

10. Phosphoenolpyruvate carboxykinase (ATP), EC 4.1.1.49
   ATP_C10H16N5O13P3 + Oxaloacetate_C4H4O5 => Phosphoenolpyruvate_C3H5O6P + ADP_C10H15N5O10P2 + CO2_CO2  (cytoplasm)
   Genes: g208685

11. Glucokinase (glkA), EC 2.7.1.2
   ATP_C10H16N5O13P3 + beta-D-Glucose_C6H12O6 => beta-D-Glucose 6-phosphate_C6H13O9P + ADP_C10H15N5O10P2  (cytoplasm)
   Genes: g201877

12. Glucose-6-phosphate isomerase, EC 5.3.1.9
   alpha-D-Glucose 6-phosphate_C6H13O9P <=> beta-D-Glucose 6-phosphate_C6H13O9P  (cytoplasm)
   Genes: g210433

13. Glucose-6-phosphate isomerase, EC 5.3.1.9
   beta-D-Glucose 6-phosphate_C6H13O9P <=> beta-D-Fructose 6-phosphate  (cytoplasm)
   Genes: g210433

14. Glucose-6-phosphate isomerase, EC 5.3.1.9
   alpha-D-Glucose 6-phosphate_C6H13O9P <=> beta-D-Fructose 6-phosphate  (cytoplasm)
   Genes: g210433

15. Hexokinase (hxk), EC 2.7.1.1
   alpha-D-Glucose_C6H12O6 + ATP_C10H16N5O13P3 => ADP_C10H15N5O10P2 + alpha-D-Glucose 6-phosphate_C6H13O9P  (cytoplasm)
   Genes: (g55651 or g134301) or g50817

16. Fructose-bisphosphate aldolase, EC 4.1.2.13
   beta-D-Fructose 1,6-bisphosphate <=> Glycerone phosphate_C3H7O6P + D-Glyceraldehyde 3-phosphate_C3H7O6P  (cytoplasm)
   Genes: (g55586 or g43928) or g211172

17. Triosephosphate isomerase (tpiA), EC 5.3.1.1
   Glycerone phosphate_C3H7O6P <=> D-Glyceraldehyde 3-phosphate_C3H7O6P  (cytoplasm)
   Genes: g206602 or g56602

Genes: g56485, g208318, g55586, g43928, g211172, g206602, g56602, g210655, g40937, g202692, g214375, g54093, g210433, g129399, g213185, g208685, g56137, g201877, g55651, g134301, g50817